Organism: Saccharomyces cerevisiae S288C
Source: CYC2008 curated catalogue

Subunits:
1. CLU1
2. HCR1
3. NIP1
4. PRT1
5. RPG1
6. TIF34
7. TIF35

Method: Affinity Capture-Western,Two-hybrid,Reconstituted Complex
References: PMID 10358023

Complex: eIF3